EC 2.1.1.41: sterol 24-C-methyltransferase (BRENDA) (part 1 of 3)
Reaction: S-adenosyl-L-methionine + 5alpha-cholesta-8,24-dien-3beta-ol = S-adenosyl-L-homocysteine + 24-methylene-5alpha-cholest-8-en-3beta-ol
Class: Transferases > Transferring one-carbon groups > Methyltransferases
Synonyms: (S)-adenosyl-L-methionine:DELTA24(25)-sterol methyl transferase, 24-C-sterol methyltransferase, 24-SMT, 24-sterol C-methyltransferase, C-24 sterol methyltransferase, C-24-methyltransferase, C24-methyltransferase, C24-sterol methyltransferase type 1, DELTA(24,25)-SMT, DELTA24-methyltransferase, DELTA24-sterol methyltransferase, Erg6, Erg6p, GhSMT2-1, GhSMT2-2, methyltransferase, DELTA24-sterol, PbSMT, phytosterol methyltransferase, S-adenosyl-4-methionine:sterol DELTA24-methyltransferase, S-adenosyl-L-methionine:DELTA24(23)-sterol methyltransferase, SMT, SMT protein, SMT-2, SMT-3, SMT1, SMT2-1, sterol 24-C-methyltransferase, sterol 24C-methyltransferases, sterol C24-methyltransferase, sterol C24-methyltransferases, sterol methyltransferase, STM, TbSMT, zymosterol 24-methyltransferase, zymosterol-24(25)-methyltransferase, zymosterol-24-methyltransferase
KEGG pathways: Biosynthesis of secondary metabolites; Steroid biosynthesis
MetaCyc pathways: 24-epi-campesterol, fucosterol, and clionasterol biosynthesis (diatoms); ergosterol biosynthesis I; phytosterol biosynthesis (plants)

Protein:
- Saccharomyces cerevisiae, Candida albicans, Candida tropicalis, Pneumocystis carinii, Paracoccidioides brasiliensis, Trypanosoma brucei rhodesiense, Trypanosoma brucei rhodesiense STIB900, Fusarium sp., Trypanosoma brucei, Leishmania major, Cryptococcus neoformans, Cryptococcus neoformans 76484, Yarrowia lipolytica, Leishmania infantum, Nakaseomyces glabratus [Moore 1969, Ator 1989, Oelschlager 1984, Bailey 1974, Nes 2000, Nes 1997, Nes 1998, Kaneshiro 2002, Nes 2002, Visbal 2003, Nes 2004, Mo 2004, Gros 2006, Nes 2005, Zhou 2006, Nes 2008, Jayasimha 2008, Jimenez-Jimenez 2008, Nes 2009, Renard 2009, Goto 2009, Ganapathy 2011, Howard 2012, Liu 2011, Pereira 2010]
- further papers [Elias 2023]
- bean rust; Uromyces phaseoli [Bansal 1981, Lin 1976]
- mutant strain GL7; Saccharomyces cerevisiae [Venkatramesh 1996]
- strain A184D erg+ and sterol mutant strain +erg2; Saccharomyces cerevisiae [Acuna-Johnson 1997]
- yeast; Kluyveromyces lactis [Mukhtar 1994]
- CHLRE_12g500500v5 (A8IJ34); Chlamydomonas reinhardtii [Haubrich 2015a, Haubrich 2015b]
- ERG6 (P25087); Saccharomyces cerevisiae [Ganapathy 2008]
- erg6 (Q96WX4); Pneumocystis carinii [Kaneshiro 2015a]
- erg6 (Q96WX4) (catalyzes the reactions of both EC 2.1.1.142 and EC 2.1.1.41); Pneumocystis carinii, Pneumocystis carinii B80 [Kaneshiro 2015b]
- LINJ_36_2510 (A4IDL2) (LINJ_36_2510 (A4IDL2): cloning of SMT protein of); Leishmania infantum [Goto 2007]
- LmSMT (Q4Q1I2), LMJF_36_2380 (Q4Q1I3); Leishmania major [Mukherjee 2019]
- Q45KX5; Trypanosoma brucei brucei, Trypanosoma brucei brucei 427 [Gros 2006]

Reaction and mechanism:
- S-adenosyl-L-methionine + 5alpha-cholesta-8,24-dien-3beta-ol = S-adenosyl-L-homocysteine + 24-methylene-5alpha-cholest-8-en-3beta-ol (active site model, termed steric-electric plug model, consists of a non-covalent mechanism involving the intermediacy of a 24beta-methyl (or ethyl) sterol bound to the ternary complex); Saccharomyces cerevisiae, Candida albicans [Nes 2000]
- S-adenosyl-L-methionine + 5alpha-cholesta-8,24-dien-3beta-ol = S-adenosyl-L-homocysteine + 24-methylene-5alpha-cholest-8-en-3beta-ol (kinetic and inhibition mechanism); Saccharomyces cerevisiae [Venkatramesh 1996, Nes 1997, Acuna-Johnson 1997]
- S-adenosyl-L-methionine + 5alpha-cholesta-8,24-dien-3beta-ol = S-adenosyl-L-homocysteine + 24-methylene-5alpha-cholest-8-en-3beta-ol (mechanism); Candida albicans, Saccharomyces cerevisiae [Ator 1989, Nes 2000, Venkatramesh 1996, Nes 1997, Nes 1998, Acuna-Johnson 1997]
- S-adenosyl-L-methionine + 5alpha-cholesta-8,24-dien-3beta-ol = S-adenosyl-L-homocysteine + 24-methylene-5alpha-cholest-8-en-3beta-ol (substrate analogue inhibitor binding site structure); Saccharomyces cerevisiae [Nes 2002]
- S-adenosyl-L-methionine + 5alpha-cholesta-8,24-dien-3beta-ol = S-adenosyl-L-homocysteine + 24-methylene-5alpha-cholest-8-en-3beta-ol (substrate binding, amino acid sequence); Saccharomyces cerevisiae, Candida albicans, Pneumocystis carinii [Nes 2000, Nes 1998, Kaneshiro 2002]

Natural substrates and products:
- zymosterol + S-adenosyl-L-methionine -> fecosterol + S-adenosyl-L-homocysteine; Saccharomyces cerevisiae, Candida albicans, Candida tropicalis, Uromyces phaseoli, Kluyveromyces lactis, Pneumocystis carinii [Moore 1969, Ator 1989, Oelschlager 1984, Bansal 1981, Lin 1976, Bailey 1974, Mukhtar 1994, Venkatramesh 1996, Nes 1997, Nes 1998, Kaneshiro 2002, Acuna-Johnson 1997, Nes 2002]
- zymosterol + S-adenosyl-L-methionine -> fecosterol + S-adenosyl-L-homocysteine (role in biosynthesis of plant and fungi sterols); Saccharomyces cerevisiae, Candida albicans [Nes 2000]
- zymosterol + S-adenosyl-L-methionine -> fecosterol + S-adenosyl-L-homocysteine (the enzyme catalyzes an enzymatic step following C-4 demethylation of 4,4-dimethylzymosterol. Erg28p anchors the C-4 demethylation enzyme complex to the endoplasmic reticulum and acts as a protein bridge to the Erg6p enzyme required for the next ergisterol biosynthetic step); Saccharomyces cerevisiae [Mo 2004]

Substrates and products:
- eburicol and obtusifoliol are no substrates; Cryptococcus neoformans, Cryptococcus neoformans 76484 [Nes 2009]
- enzyme catalyzes a sterol methylation pathway by the algal DELTA25(27)-olefin route, where methylation proceeds by a conserved SN2 reaction and de-protonation proceeds from the pro-Z methyl group on lanosterol corresponding to C27; Chlamydomonas reinhardtii [Haubrich 2015a]
- enzyme catalyzes both the reactions of EC 2.1.1.142, cycloartenol 24-C-methyltransferase and EC 2.1.1.143, 24-methylenesterol C-methyltransferase. SMT1 catalyzes a sterol methylation pathway by the algal Delta25(27)-olefin route, where methylation proceeds by a conserved SN2 reaction and deprotonation proceeds from the pro-Z methyl group on lanosterol corresponding to C27; Chlamydomonas reinhardtii [Haubrich 2015b]
- enzyme involved in biosynthesis of ergosterol, which is a target molecule of leishmanicidal and fungicidal amphotericin B, used for vaccine development; Leishmania infantum [Goto 2007]
- enzyme transfers either one or two methyl groups to the C-24 position of the sterol side chain producing both C28 and C29 24-alkylsterols in approximately the same proportions; Pneumocystis carinii [Kaneshiro 2015a]
- formation of the ergostane (C1-transfer activity) and stigmastane (C2-transfer activity) sterol side chains, stepwise mutagenesis of amino acids of Erg6p, identification of five residues within the putative active site that contribute directly to C-methylation pathways operated by fungal and plant SMT proteins; Saccharomyces cerevisiae [Ganapathy 2008]
- minimum requirements for productive binding and formation of catalytically active enzyme-substrate complex must be a substrate that possesses a 3beta-hydroxy group, a planar nucleus, an intact side chain that retains the length of the native substrate zymosterol, a 20-R configuration and a delta24-double bond; Saccharomyces cerevisiae [Nes 2005]
- neither lanosterol nor other C4-methyl-containing sterols bind productively to the enzyme; Trypanosoma brucei [Zhou 2006]
- overview about a large number of sterol substrates of various origin, substrate specificity analysis, structures: overview; Saccharomyces cerevisiae [Venkatramesh 1996]
- (3beta)-3-fluorolanost-8,24-diene + S-adenosyl-L-methionine -> (3beta)-3-fluoro-24-methylidenelanost-8-ene + S-adenosyl-L-homocysteine (catalytic competence: 16%); Paracoccidioides brasiliensis [Howard 2012]
- (3beta)-3-methoxylanosta-8,24-diene + S-adenosyl-L-methionine -> (3beta)-3-methoxy-24-methylidenelanost-8-ene + S-adenosyl-L-homocysteine (catalytic competence: 18%); Paracoccidioides brasiliensis [Howard 2012]
- (3beta)-lanosta-8,24-dien-3-amine + S-adenosyl-L-methionine -> (3beta)-24-methylidenelanost-8-en-3-amine + S-adenosyl-L-homocysteine (catalytic competence: 22%); Paracoccidioides brasiliensis [Howard 2012]
- (3beta)-lanosta-8,24-dien-3-yl acetate + S-adenosyl-L-methionine -> (3beta)-24-methylidenelanost-8-en-3-yl acetate + S-adenosyl-L-homocysteine (catalytic competence: 29%); Paracoccidioides brasiliensis [Howard 2012]
- 14alpha-methylergosta-8,24(28)-diene + S-adenosyl-L-methionine -> ?; Yarrowia lipolytica [Renard 2009]
- 14alpha-methylzymosterol + S-adenosyl-L-methionine -> 14alpha-methyl-24-methylenezymosterol + S-adenosyl-L-homocysteine (37% activity compared to lanosterol); Cryptococcus neoformans, Cryptococcus neoformans 76484 [Nes 2009]
- 24(28)-methylenecycloartanol + S-adenosyl-L-methionine -> ? + S-adenosyl-L-homocysteine (product: ratio of DELTA25(27) to DELTA24(28)-product for wild-type is 100:0, 35% conversion); Chlamydomonas reinhardtii [Haubrich 2015a]
- 24(28)-methylenelophenol + S-adenosyl-L-methionine -> ?; Chlamydomonas reinhardtii [Haubrich 2015a]
- 24-methylenecholesterol + S-adenosyl-L-methionine -> 24-ethylidenecholesterol + S-adenosyl-L-homocysteine (5% the reaction rate of zymosterol); Uromyces phaseoli [Lin 1976]
- 24-methylenelanosterol + S-adenosyl-L-methionine -> pneumocysterol + S-adenosyl-L-homocysteine (preferred substrate); Pneumocystis carinii [Kaneshiro 2002]
- 26,27-dehydrozymosterol + S-adenosyl-L-methionine -> 26-homo-cholesta-8(9),23(24)E,26(26')-trienol + 26-homo-cholesta-8(9),26(26')-3beta,24beta-dienol + S-adenosyl-L-homocysteine (mutants); Saccharomyces cerevisiae [Nes 2002]
- 26,27-dehydrozymosterol + S-adenosyl-L-methionine -> ? + S-adenosyl-L-homocysteine (in contrast to the results with zymosterol, product analysis of the 26,27-dehydrozymosterol assays shows that multiple products are produced that occurred in different ratios determined by HPLC-radiocounting of the non-saponifiable lipid fractions. In these analyses two major product classes are identified, a neutral C26 sterol monol and a pair of C26-oxygenated diols); Saccharomyces cerevisiae [Nes 2008]
- 31-norlanosterol + S-adenosyl-L-methionine -> ? (78% activity compared to lanosterol); Cryptococcus neoformans, Cryptococcus neoformans 76484 [Nes 2009]
- 4alpha-methylzymosterol + S-adenosyl-L-methionine -> ? (43% activity compared to lanosterol); Cryptococcus neoformans, Cryptococcus neoformans 76484 [Nes 2009]
- 5-dehydroepisterol + S-adenosyl-L-methionine -> ?; Yarrowia lipolytica [Renard 2009]
- cholesta-5,7,24-triene + S-adenosyl-L-methionine -> ?; Yarrowia lipolytica [Renard 2009]
- cholesta-7,24-diene + S-adenosyl-L-methionine -> ?; Yarrowia lipolytica [Renard 2009]
- cholesterol + S-adenosyl-L-methionine -> ?; Yarrowia lipolytica [Renard 2009]
- cycloartenol + S-adenosyl-L-methionine -> 24(28)-methylenecycloartanol + S-adenosyl-L-homocysteine (product: ratio of DELTA25(27) to DELTA24(28)-product for wild-type is 57:43, 70% conversion); Chlamydomonas reinhardtii [Haubrich 2015a]
- cycloartenol + S-adenosyl-L-methionine -> 24-methylenecycloartanol + S-adenosyl-L-homocysteine; Saccharomyces cerevisiae, Candida albicans [Nes 2000]
- dehydroergosterol + S-adenosyl-L-methionine -> ?; Yarrowia lipolytica [Renard 2009]
- desmosterol + S-adenosyl-L-methionine -> 24-methylenedesmosterol + S-adenosyl-L-homocysteine; Candida albicans, Candida tropicalis, Trypanosoma brucei rhodesiense, Trypanosoma brucei brucei, Trypanosoma brucei rhodesiense STIB900, Trypanosoma brucei brucei 427, Leishmania major [Ator 1989, Gros 2006, Jimenez-Jimenez 2008]
- desmosterol + S-adenosyl-L-methionine -> 24-methylenedesmosterol + S-adenosyl-L-homocysteine (desmosterol is 5alpha-cholesta-5,24-dien-3beta-ol); Uromyces phaseoli [Bansal 1981, Lin 1976]
- ergosta-5,8,22,24(28)-tetraene + S-adenosyl-L-methionine -> ?; Yarrowia lipolytica [Renard 2009]
- ergosterol + S-adenosyl-L-methionine -> ?; Yarrowia lipolytica [Renard 2009]
- lanosta-8,24-dien-3-one + S-adenosyl-L-methionine -> 24-methylidenelanost-8-en-3-one + S-adenosyl-L-homocysteine (catalytic competence: 48%); Paracoccidioides brasiliensis [Howard 2012]
- lanosterol + S-adenosyl-L-methionine -> 24-methylene-24,25-dihydrolanosterol + S-adenosyl-L-homocysteine; Saccharomyces cerevisiae, Candida albicans, Paracoccidioides brasiliensis, Fusarium sp., Yarrowia lipolytica [Nes 2000, Visbal 2003, Nes 2005, Renard 2009]
- lanosterol + S-adenosyl-L-methionine -> 24-methylene-24,25-dihydrolanosterol + S-adenosyl-L-homocysteine (100% activity, lanosterol is the optimal acceptor molecule); Cryptococcus neoformans, Cryptococcus neoformans 76484 [Nes 2009]
- lanosterol + S-adenosyl-L-methionine -> 24-methylene-24,25-dihydrolanosterol + S-adenosyl-L-homocysteine (lanosterol is 4,4,14alpha-trimethyl-5alpha-cholesta-8,24-dien-3-ol); Uromyces phaseoli [Bansal 1981, Lin 1976]
- lanosterol + S-adenosyl-L-methionine -> 24-methylene-24,25-dihydrolanosterol + S-adenosyl-L-homocysteine (no reaction with); Candida albicans [Ator 1989]
- lanosterol + S-adenosyl-L-methionine -> 24-methylene-24,25-dihydrolanosterol + S-adenosyl-L-homocysteine (preferred substrate); Pneumocystis carinii [Kaneshiro 2002]
- lanosterol + S-adenosyl-L-methionine -> 24beta-methyllanosta-8,25(27)-enol + 24(28)-methylenelanosterol + S-adenosyl-L-homocysteine (product: products are 55% 24beta-methyllanosta-8,25(27)-enol, 38% 24(28)-methylenelanosterol (eburicol), and 7% 24beta-ethyllanosta-8,25(27)-enol); Chlamydomonas reinhardtii [Haubrich 2015a]
- lanosterol-3beta-OH + S-adenosyl-L-methionine -> 24-methylene-24,25-dihydrolanosterol + S-adenosyl-L-homocysteine (catalytic competence: 100%); Paracoccidioides brasiliensis [Howard 2012]
- obtusifoliol + S-adenosyl-L-methionine -> ? + S-adenosyl-L-homocysteine; Chlamydomonas reinhardtii [Haubrich 2015a]
- S-adenosyl-L-methionine + 24(28)-methylene cycloartenol -> S-adenosyl-L-homocysteine + 24(28)-ethylidene cycloartenol; Chlamydomonas reinhardtii [Haubrich 2015b]
- S-adenosyl-L-methionine + 24(28)-methylene lophenol -> S-adenosyl-L-homocysteine + 24(28)-ethylidene lophenol; Chlamydomonas reinhardtii [Haubrich 2015b]
- S-adenosyl-L-methionine + 26,27-dehydrolanosterol -> ?; Paracoccidioides brasiliensis [Pereira 2010]
- S-adenosyl-L-methionine + 31-norlanosterol -> ?; Paracoccidioides brasiliensis [Pereira 2010]
- S-adenosyl-L-methionine + cycloartenol -> S-adenosyl-L-homocysteine + 24-methylenecycloartanol; Paracoccidioides brasiliensis [Pereira 2010]
- S-adenosyl-L-methionine + cycloartenol -> S-adenosyl-L-homocysteine + cyclolaudenol + 24(28)-methylene cycloartanol (reaction of EC 2.1.1.142); Chlamydomonas reinhardtii [Haubrich 2015b]
- S-adenosyl-L-methionine + lanosterol -> S-adenosyl-L-homocysteine + 24-methylene-24,25-dihydrolanosterol; Paracoccidioides brasiliensis [Pereira 2010]
- S-adenosyl-L-methionine + lanosterol -> S-adenosyl-L-homocysteine + 24beta-methyl lanosta-8,25(27)-enol + 24(28)-methylene lanosterol (reaction of EC 2.1.1.142); Chlamydomonas reinhardtii [Haubrich 2015b]
- S-adenosyl-L-methionine + obtusifoliol -> S-adenosyl-L-homocysteine + ?; Chlamydomonas reinhardtii [Haubrich 2015b]
- S-adenosyl-L-methionine + zymosterol -> ? (GC-MS analysis of the enzyme-generated products from a soluble TbSMT shows the presence of four biomethylated sterols identified as ergosta-8,25(27)-dienol, ergosta-8,24(28)-dienol, ergosta-8,24(25)-dienol and 24-dimethyl ergosta-8,25(27)-dienol in a ratio of substrate/product of 7:3. The products distributed in a ratio of approximately 5:1:2:2 respectively); Trypanosoma brucei [Liu 2011]
- S-adenosyl-L-methionine + zymosterol -> S-adenosyl-L-homocysteine + fecosterol; Saccharomyces cerevisiae, Candida albicans, Paracoccidioides brasiliensis, Chlamydomonas reinhardtii [Ganapathy 2008, Jayasimha 2008, Ganapathy 2011, Pereira 2010, Haubrich 2015b]
- S-adenosyl-L-methionine + zymosterol -> S-adenosyl-L-homocysteine + fecosterol (the active center is composed of a set of acidic amino acids, Asp125, Asp152, Glu195 and Asp276, which contribute to initial binding of sterol and S-adenosyl-L-methionine. His90 functions subsequently in the reaction process to promote product formation); Saccharomyces cerevisiae [Nes 2004]
- zymosterol + S-adenosyl-L-methionine -> 24-methylzymosta-8,25(27)-dienol + S-adenosyl-L-homocysteine (mutants D79L and E82L); Saccharomyces cerevisiae [Nes 2002]
- zymosterol + S-adenosyl-L-methionine -> ?; Yarrowia lipolytica [Renard 2009]
- zymosterol + S-adenosyl-L-methionine -> ? (61% activity compared to lanosterol); Cryptococcus neoformans [Nes 2009]
- zymosterol + S-adenosyl-L-methionine -> fecosterol + S-adenosyl-L-homocysteine; Saccharomyces cerevisiae, Candida albicans, Trypanosoma brucei [Nes 2000, Nes 2005, Nes 2008]
- zymosterol + S-adenosyl-L-methionine -> fecosterol + S-adenosyl-L-homocysteine (C4-demethyl sterols with double bonds in the nucleus at positions 8, 7, or 5 are acceptable substrates); Trypanosoma brucei [Zhou 2006]
- zymosterol + S-adenosyl-L-methionine -> fecosterol + S-adenosyl-L-homocysteine (a bisubstrate reaction that proceeds by a sequential and noncovalent reaction whereby beta-face methyl addition to the DELTA24-bond and deprotonation of C-28 proceed to give rise to a nucleophilic rearrangement in which H-24 migrates to C-25 on the reface of the substrate double bond in concert with the initial ionization to afford the bound fecosterol); Saccharomyces cerevisiae [Nes 2005]
- zymosterol + S-adenosyl-L-methionine -> fecosterol + S-adenosyl-L-homocysteine (product: fecosterol is 24-exomethylene-5alpha-cholesta-8,24-dien-3beta-ol); Saccharomyces cerevisiae [Nes 1997]
- zymosterol + S-adenosyl-L-methionine -> fecosterol + S-adenosyl-L-homocysteine (product: ratio of DELTA25(27) to DELTA24(28)-product for wild-type is 28:72, 70% conversion); Chlamydomonas reinhardtii [Haubrich 2015a]
- zymosterol + S-adenosyl-L-methionine -> fecosterol + S-adenosyl-L-homocysteine (regio- and stereospecific for substrates); Saccharomyces cerevisiae [Venkatramesh 1996, Nes 1998]
- zymosterol + S-adenosyl-L-methionine -> fecosterol + S-adenosyl-L-homocysteine (wild-type and mutants); Saccharomyces cerevisiae [Nes 2002]
- zymosterol + S-adenosyl-L-methionine -> fecosterol + S-adenosyl-L-homocysteine (zymosterol is 5alpha-cholesta-8,24-dien-3beta-ol); Candida albicans, Saccharomyces cerevisiae, Uromyces phaseoli [Ator 1989, Oelschlager 1984, Bansal 1981, Lin 1976, Bailey 1974]
- zymosterol + S-adenosyl-L-methionine -> fecosterol + S-adenosyl-L-homocysteine (zymosterol is 5alpha-cholesta-8,24-dien-3beta-ol; product: fecosterol is 24-exomethylene-5alpha-cholesta-8,24-dien-3beta-ol); Saccharomyces cerevisiae [Moore 1969]

Cofactors:
- AdoMet; Saccharomyces cerevisiae [Jayasimha 2008]
- S-adenosyl-L-methionine; Cryptococcus neoformans, Yarrowia lipolytica, Paracoccidioides brasiliensis, Trypanosoma brucei [Nes 2009, Renard 2009, Howard 2012, Liu 2011]

Metals and ions:
- Mg2+; Saccharomyces cerevisiae [Ganapathy 2008]
- Mg2+ (5 mM, required); Saccharomyces cerevisiae [Moore 1969]

Activators (+):
- amphotericine B (activates at concentrations below 5.4 nM, optimal at 2.1 nM, wild-type and mutant); Kluyveromyces lactis [Mukhtar 1994]
- candicidin (stimulates, best at low concentration); Kluyveromyces lactis [Mukhtar 1994]
- Filipin (slightly activating at high concentration); Kluyveromyces lactis [Mukhtar 1994]
- glutathione (required); Saccharomyces cerevisiae [Moore 1969]
- Nystatin (slightly activating at high concentration); Kluyveromyces lactis [Mukhtar 1994]
- pimaricin (strong activation, activation level decreases with increasing concentration of pimaricin); Kluyveromyces lactis [Mukhtar 1994]

Inhibitors (-):
- newly synthesized azasterols methyl ([2-[(3S,8S,9S,10R,13S,14S,17R)-3-(acetyloxy)-10,13-dimethyl-2,3,4,7,8,9,10,11,12,13,14,15,16,17-tetradecahydro-1H-cyclopenta[a]phenanthren-17-yl]propyl]amino)acetate, methyl 3-([2-[(3S,8S,9S,10R,13S,14S,17R)-3-(acetyloxy)-10,13-dimethyl-2,3,4,7,8,9,10,11,12,13,14,15,16,17-tetradecahydro-1H-cyclopenta[a]phenanthren-17-yl]propyl]amino)propanoate, methyl 4-([2-[(3S,8S,9S,10R,13S,14S,17R)-3-(acetyloxy)-10,13-dimethyl-2,3,4,7,8,9,10,11,12,13,14,15,16,17-tetradecahydro-1H-cyclopenta[a]phenanthren-17-yl]propyl]amino)butanoate, methyl 5-([2-[(3S,8S,9S,10R,13S,14S,17R)-3-(acetyloxy)-10,13-dimethyl-2,3,4,7,8,9,10,11,12,13,14,15,16,17-tetradecahydro-1H-cyclopenta[a]phenanthren-17-yl]propyl]amino)pentanoate, methyl 6-([2-[(3S,8S,9S,10R,13S,14S,17R)-3-(acetyloxy)-10,13-dimethyl-2,3,4,7,8,9,10,11,12,13,14,15,16,17-tetradecahydro-1H-cyclopenta[a]phenanthren-17-yl]propyl]amino)hexanoate, methyl 7-([2-[(3S,8S,9S,10R,13S,14S,17R)-3-(acetyloxy)-10,13-dimethyl-2,3,4,7,8,9,10,11,12,13,14,15,16,17-tetradecahydro-1H-cyclopenta[a]phenanthren-17-yl]propyl]amino)heptanoate, and methyl 8-([2-[(3S,8S,9S,10R,13S,14S,17R)-3-(acetyloxy)-10,13-dimethyl-2,3,4,7,8,9,10,11,12,13,14,15,16,17-tetradecahydro-1H-cyclopenta[a]phenanthren-17-yl]propyl]amino)octanoate, none show any significant inhibition against the recombinant enzyme; Trypanosoma brucei brucei [Gros 2006]
- overview, diverse substrate and transition state analogues; Saccharomyces cerevisiae [Nes 1997]
- (24,S),25-epiminozymosterol; Saccharomyces cerevisiae [Venkatramesh 1996]
- (24R)-methyl-25-thiacholesteryl iodide; Saccharomyces cerevisiae [Acuna-Johnson 1997]
- (24R,S),25-epiminolanosterol; Saccharomyces cerevisiae [Nes 2000, Venkatramesh 1996]
- (24R,S),25-epiminozymosterol; Saccharomyces cerevisiae [Venkatramesh 1996]
- (24S)-methyl-25-thiacholesteryl iodide; Saccharomyces cerevisiae [Acuna-Johnson 1997]
- (3beta,24,R,S)-24-methyl-24-thioniacholest-5-enol; Candida albicans [Nes 2000]
- (3S,20R)-20-(propylamino-ethyl)-pregn-7-en-3-ol; Yarrowia lipolytica [Renard 2009]
- (3S,20S)-20-(butylamino-methyl)-pregn-7-en-3-ol; Yarrowia lipolytica [Renard 2009]
- (3S,20S)-20-(ethylamino-methyl)-pregn-7-en-3-ol; Yarrowia lipolytica [Renard 2009]
- (3S,20S)-20-(methylamino-methyl)-pregn-7-en-3-ol; Yarrowia lipolytica [Renard 2009]
- (3S,20S)-20-(pentylamino-methyl)-pregn-7-en-3-ol; Yarrowia lipolytica [Renard 2009]
- (3S,20S)-20-(propylamino-methyl)-pregn-7-en-3-ol; Yarrowia lipolytica [Renard 2009]
- (3S,20S)-20-[(1R,S)-(1,2-dimethyl-propylamino)-methyl]-pregn-7-en-3-ol; Yarrowia lipolytica [Renard 2009]
- (3S,20S)-20-[(2-dimethylamino-ethylamino)-methyl]-pregn-7-en-3-ol; Yarrowia lipolytica [Renard 2009]
- (3S,20S)-20-[(2-methylpropyl)amino-methyl]-pregn-7-en-3-ol; Yarrowia lipolytica [Renard 2009]
- (3S,20S)-20-[(2-pyrrolidin-1-yl-ethylamino)-methyl]-pregn-7-en-3-ol; Yarrowia lipolytica [Renard 2009]
- (3S,20S)-20-[(3-dimethylamino-propylamino)-methyl]-pregn-7-en-3-ol; Yarrowia lipolytica [Renard 2009]
- (R,S)-24,25-epiminolanosterol; Cryptococcus neoformans [Nes 2009]
- (R,S)-S-butyl-S-[(3S,20S)-(3-hydroxypregn-7-en-20-yl)-methyl]-S-methyl-sulfonium iodide; Yarrowia lipolytica [Renard 2009]
- 2-(3S,20R)-[(E)-2-(3-hydroxypregn-7-en-20-yl)-ethenyl]-1-methylpyridinium iodide; Yarrowia lipolytica [Renard 2009]
- 22,25-Diazacholesterol (20R and 20S isomer); Saccharomyces cerevisiae [Oelschlager 1984]
- 22,26-azasterol; Trypanosoma brucei brucei, Trypanosoma brucei rhodesiense, Leishmania major [Gros 2006, Jimenez-Jimenez 2008]
- 22-piperidin-3-yl-pregnan-22(S),3beta-diol; Paracoccidioides brasiliensis [Visbal 2003]
- 23-Azacholesterol; Saccharomyces cerevisiae, Yarrowia lipolytica [Oelschlager 1984, Renard 2009]
- 24(R,S),25-epiminolanosterol; Trypanosoma brucei, Candida albicans [Zhou 2006, Ganapathy 2011]
- 24(R,S),25-epiminozymosterol (reversible inhibitor, disrupts ergosterol homoeostasis by interrupting methyl addition to C-24 thereby impairing growth); Saccharomyces cerevisiae [Nes 2005]
- 24(R,S)-25-epiminolanosterol; Saccharomyces cerevisiae [Nes 2008]
- 24(S)-24-methyl-25-thiacholest-5-enol iodide; Saccharomyces cerevisiae [Nes 2000]
- 24-Azacholesterol; Saccharomyces cerevisiae [Oelschlager 1984]
- 24-thialanosterol; Candida albicans [Ganapathy 2011]
- 24beta-aminolanosterol; Cryptococcus neoformans [Nes 2009]
- 25-aminolanosterol; Cryptococcus neoformans [Nes 2009]
- 25-aza-24,25-dihydrolanosterol; Saccharomyces cerevisiae [Oelschlager 1984]
- 25-Aza-24,25-dihydrozymosterol; Saccharomyces cerevisiae [Oelschlager 1984, Nes 2000]
- 25-azacholestane; Saccharomyces cerevisiae [Venkatramesh 1996]
- 25-Azacholestanol; Saccharomyces cerevisiae [Oelschlager 1984]
- 25-Azacholesterol; Saccharomyces cerevisiae [Oelschlager 1984, Venkatramesh 1996]
- 25-Azacholesterol hydrochloride; Saccharomyces cerevisiae [Oelschlager 1984, Venkatramesh 1996]
- 25-azalanosterol; Saccharomyces cerevisiae, Trypanosoma brucei, Cryptococcus neoformans, Candida albicans, Paracoccidioides brasiliensis [Venkatramesh 1996, Nes 2004, Nes 2005, Zhou 2006, Nes 2008, Nes 2009, Ganapathy 2011, Pereira 2010]
- 25-thiacholesterol iodide; Saccharomyces cerevisiae [Acuna-Johnson 1997]
- 25-thialanosterol iodide; Cryptococcus neoformans [Nes 2009]
- 26,27-dehydrolanosterol; Paracoccidioides brasiliensis [Pereira 2010]
- 26,27-dehydrozymosterol; Trypanosoma brucei, Saccharomyces cerevisiae, Candida albicans [Zhou 2006, Nes 2008, Ganapathy 2011]
- 26,27-dehydrozymosterol (irreversible inhibitor that binds covalently to the SMT, affinitylabels the active site to convert to a product characterized as delta23(24)-sterol); Saccharomyces cerevisiae [Nes 2005]
- 26,27-dehydrozymosterol (mechanism-based irreversible inhibition); Saccharomyces cerevisiae [Nes 2002]
- 26-nor-25-thialanosterol; Cryptococcus neoformans [Nes 2009]
- 3-aminolanosterol; Cryptococcus neoformans [Nes 2009]
- 30-amino-24,25-dihydrolanosterol; Cryptococcus neoformans [Nes 2009]
- 4-(3S,20R)-[(E)-2-(3-hydroxypregn-7-en-20-yl)-ethenyl]-1-methylpyridinium iodide; Yarrowia lipolytica [Renard 2009]
- 5'-deoxy-5'-(methylthio)adenosine (AdoMet analog, competitive inhibitor); Saccharomyces cerevisiae [Jayasimha 2008]
- 7-amino-24,25-dihydrolanosterol; Cryptococcus neoformans [Nes 2009]
- Amphotericin B; Cryptococcus neoformans [Nes 2009]
- amphotericine B (inhibits the wild-type at concentrations above 60 nM, inhibition can be hindered by zymosterol); Kluyveromyces lactis [Mukhtar 1994]
- azasterol; Trypanosoma brucei brucei [Gros 2006]
- cholesta-8,24(28)-dienol; Candida albicans [Ganapathy 2011]
- Cs+; Saccharomyces cerevisiae [Bailey 1974]
- desmosterol (competitive versus sterol and S-adenosyl-L-methionine); Candida albicans, Candida tropicalis [Ator 1989]
- ergosta-5,7,22-trienol; Candida albicans [Ganapathy 2011]
- ergosterol; Trypanosoma brucei, Saccharomyces cerevisiae [Zhou 2006, Nes 2008]
- ergosterol (reversible inhibitor); Saccharomyces cerevisiae [Nes 2005]
- Filipin (slightly inhibiting at low concentration); Kluyveromyces lactis [Mukhtar 1994]
- itraconazole; Cryptococcus neoformans [Nes 2009]
- K+; Saccharomyces cerevisiae [Bailey 1974]
- ketoconazole; Leishmania major, Yarrowia lipolytica [Jimenez-Jimenez 2008, Renard 2009]
- Li+; Saccharomyces cerevisiae [Bailey 1974]
- methyl ([2-[(3S,8S,9S,10R,13S,14S,17R)-3-(acetyloxy)-10,13-dimethyl-2,3,4,7,8,9,10,11,12,13,14,15,16,17-tetradecahydro-1H-cyclopenta[a]phenanthren-17-yl]propyl]amino)acetate; Trypanosoma brucei rhodesiense [Gros 2006]
- methyl 3-([2-[(3S,8S,9S,10R,13S,14S,17R)-3-(acetyloxy)-10,13-dimethyl-2,3,4,7,8,9,10,11,12,13,14,15,16,17-tetradecahydro-1H-cyclopenta[a]phenanthren-17-yl]propyl]amino)propanoate; Trypanosoma brucei rhodesiense [Gros 2006]
- methyl 4-([2-[(3S,8S,9S,10R,13S,14S,17R)-3-(acetyloxy)-10,13-dimethyl-2,3,4,7,8,9,10,11,12,13,14,15,16,17-tetradecahydro-1H-cyclopenta[a]phenanthren-17-yl]propyl]amino)butanoate; Trypanosoma brucei rhodesiense [Gros 2006]

References:
[Moore 1969] Moore, J.T.; Gaylor, J.L. Isolation and purification of an S-adenosylmethionine: delta 24-sterol methyltransferase from yeast (1969), J. Biol. Chem., 244, 6334-6340.
[Ator 1989] Ator, M.A.; Schmidt, S.J.; Adams, J.L.; Dolle, R.E. Mechanism and inhibition of delta 24-sterol methyltransferase from Candida albicans and Candida tropicalis (1989), Biochemistry, 28, 9633-9640.
[Oelschlager 1984] Oelschlager, A.C.; Angus, R.H.; Pierce, A.M.; Pierce, H.D.; Srinivasan, R. Azasterol inhibition of delta 24-sterol methyltransferase in Saccharomyces cerevisiae (1984), Biochemistry, 23, 3582-3589.
[Bansal 1981] Bansal, S.K.; Knoche, H.W. Sterol methyltransferase from Uromyces phaseoli: an investigation of the first and the second transmethylation reactions (1981), Phytochemistry, 20, 1269-1277.
[Lin 1976] Lin, H.K.; Knoche, H.W. A sterol methyltransferase from bean rust uredospores Uromyces phaseoli (1976), Phytochemistry, 15, 683-687.
[Bailey 1974] Bailey, R.B.; Thompson, E.D.; Parks, L.W. Kinetic properties od S-adenosyl-L-methionine:24DELTA-sterol methyltransferase enzyme(s) in mitochondrial structures of Saccharomyces cerevisiae (1974), Biochim. Biophys. Acta, 334, 127-136.
[Mukhtar 1994] Mukhtar, H.; Hakkou, A.; Bonaly, R. Studies on the activity of Kluyveromyces lactis S-adenosylmethionine:DELTA 24-sterol methyltransferase in presence of polyenic antifungal agents (1994), Mycopathologia, 126, 75-83.
[Nes 2000] Nes, W.D. Sterol methyl transferase: enzymology and inhibition (2000), Biochim. Biophys. Acta, 1529, 63-88.
[Venkatramesh 1996] Venkatramesh, M.; Guo, D.A.; Jia, Z.; Nes, W.D. Mechanism and structural requirements for transformation of substrates by the (S)-adenosyl-L-methionine:DELTA24(25)-sterol methyl transferase from Saccharomyces cerevisiae (1996), Biochim. Biophys. Acta, 1299, 313-324.
[Nes 1997] Nes, W.D.; Guo, D.a.; Zhou, W. Substrate-based inhibitors of the (S)-adenosyl-L-methionine: DELTA24(25)- to DELTA24(28)-sterol methyltransferase from Saccharomyces cerevisiae (1997), Arch. Biochem. Biophys., 342, 68-81.
[Nes 1998] Nes, W.D.; McCourt, B.S.; Zhou, W.X.; Ma, J.; Marshall, J.A.; Peek, L.A.; Brennan, M. Overexpression, purification, and stereochemical studies of the recombinant (S)-adenosyl-L-methionine: DELTA24(25)-to DELTA24(28)-sterol methyl transferase enzyme from Saccharomyces cerevisiae (1998), Arch. Biochem. Biophys., 353, 297-311.
[Kaneshiro 2002] Kaneshiro, E.S.; Rosenfeld, J.A.; Basselin-Eiweida, M.; Stringer, J.R.; Keely, S.P.; Smulian, A.G.; Giner, J.L. The Pneumocystis carinii drug target s-adenosyl-L-methionine:Sterol C-24 methyl transferase has a unique substrate preference (2002), Mol. Microbiol., 44, 989-999.
[Acuna-Johnson 1997] Acuna-Johnson, A.P.; Oehlschlager, A.C.; Pierce, A.M.; Pierce, H.D., Jr.; Czyzewska, E.K. Stereochemistry of yeast DELTA24-sterol methyl transferase (1997), Bioorg. Med. Chem., 5, 821-832.
[Nes 2002] Nes, W.D.; Marshall, J.A.; Jia, Z.; Jaradat, T.T.; Song, Z.; Jayasimha, P. Active site mapping and substrate channeling in the sterol methyltransferase pathway (2002), J. Biol. Chem., 277, 42549-42556.
[Visbal 2003] Visbal, G.; Alvarez, A.; Moreno, B.; San-Blas, G. S-adenosyl-L-methionine inhibitors DELTA24-sterol methyltransferase and DELTA24(28)-sterol methylreductase as possible agents against Paracoccidioides brasiliensis (2003), Antimicrob. Agents Chemother., 47, 2966-2970.
[Nes 2004] Nes, W.D.; Jayasimha, P.; Zhou, W.; Kanagasabai, R.; Jin, C.; Jaradat, T.T.; Shaw, R.W.; Bujnicki, J.M. Sterol methyltransferase: functional analysis of highly conserved residues by site-directed mutagenesis (2004), Biochemistry, 43, 569-576.
[Mo 2004] Mo, C.; Valachovic, M.; Bard, M. The ERG28-encoded protein, Erg28p, interacts with both the sterol C-4 demethylation enzyme complex as well as the late biosynthetic protein, the C-24 sterol methyltransferase (Erg6p) (2004), Biochim. Biophys. Acta, 1686, 30-36.
[Gros 2006] Gros, L.; Castillo-Acosta, V.M.; Jimenez, C.J.; Sealey-Cardona, M.; Vargas, S.; Estevez, A.M.; Yardley, V.; Rattray, L.; Croft, S.L.; Ruiz-Perez, L.M.; Urbina, J.A.; Gilbert, I.H.; Gonzalez-Pacanowska, D. New azasterols against Trypanosoma brucei: role of 24-sterol methyltransferase in inhibitor action (2006), Antimicrob. Agents Chemother., 50, 2595-2601.
[Nes 2005] Nes, W.D. Enzyme redesign and interactions of substrate analogues with sterol methyltransferase to understand phytosterol diversity, reaction mechanism and the nature of the active site (2005), Biochem. Soc. Trans., 33, 1189-1196.
[Zhou 2006] Zhou, W.; Lepesheva, G.I.; Waterman, M.R.; Nes, W.D. Mechanistic analysis of a multiple product sterol methyltransferase implicated in ergosterol biosynthesis in Trypanosoma brucei (2006), J. Biol. Chem., 281, 6290-6296.
[Nes 2008] Nes, W.D.; Jayasimha, P.; Song, Z. Yeast sterol C24-methyltransferase: role of highly conserved tyrosine-81 in catalytic competence studied by site-directed mutagenesis and thermodynamic analysis (2008), Arch. Biochem. Biophys., 477, 313-323.
[Ganapathy 2008] Ganapathy, K.; Jones, C.W.; Stephens, C.M.; Vatsyayan, R.; Marshall, J.A.; Nes, W.D. Molecular probing of the Saccharomyces cerevisiae sterol 24-C methyltransferase reveals multiple amino acid residues involved with C2-transfer activity (2008), Biochim. Biophys. Acta, 1781, 344-351.
[Jayasimha 2008] Jayasimha, P.; Nes, W.D. Photoaffinity labeling and mutational analysis of 24-C-sterol methyltransferase defines the AdoMet binding site (2008), Lipids, 43, 681-693.
[Jimenez-Jimenez 2008] Jimenez-Jimenez, C.; Carrero-Lerida, J.; Sealey-Cardona, M.; Ruiz Perez, L.M.; Urbina, J.A.; Gonzalez Pacanowska, D. Delta24(25)-sterol methenyltransferase: intracellular localization and azasterol sensitivity in Leishmania major promastigotes overexpressing the enzyme (2008), Mol. Biochem. Parasitol., 160, 52-59.
[Goto 2007] Goto, Y.; Bogatzki, L.Y.; Bertholet, S.; Coler, R.N.; Reed, S.G. Protective immunization against visceral leishmaniasis using Leishmania sterol 24-C-methyltransferase formulated in adjuvant (2007), Vaccine, 25, 7450-7458.
[Nes 2009] Nes, W.D.; Zhou, W.; Ganapathy, K.; Liu, J.; Vatsyayan, R.; Chamala, S.; Hernandez, K.; Miranda, M. Sterol 24-C-methyltransferase: an enzymatic target for the disruption of ergosterol biosynthesis and homeostasis in Cryptococcus neoformans (2009), Arch. Biochem. Biophys., 481, 210-218.
[Renard 2009] Renard, D.; Perruchon, J.; Giera, M.; Mueller, J.; Bracher, F. Side chain azasteroids and thiasteroids as sterol methyltransferase inhibitors in ergosterol biosynthesis (2009), Bioorg. Med. Chem., 17, 8123-8137.
[Goto 2009] Goto, Y.; Bhatia, A.; Raman, V.S.; Vidal, S.E.; Bertholet, S.; Coler, R.N.; Howard, R.F.; Reed, S.G. Leishmania infantum sterol 24-c-methyltransferase formulated with MPL-SE induces cross-protection against L. major infection (2009), Vaccine, 27, 2884-2890.
[Ganapathy 2011] Ganapathy, K.; Kanagasabai, R.; Nguyen, T.T.; Nes, W.D. Purification, characterization and inhibition of sterol C24-methyltransferase from Candida albicans (2011), Arch. Biochem. Biophys., 505, 194-201.
[Howard 2012] Howard, A.L.; Liu, J.; Elmegeed, G.A.; Collins, E.K.; Ganatra, K.S.; Nwogwugwu, C.A.; Nes, W.D. Sterol C24-methyltransferase: Physio- and stereo-chemical features of the sterol C3 group required for catalytic competence (2012), Arch. Biochem. Biophys., 521, 43-50.
[Liu 2011] Liu, J.; Ganapathy, K.; Wywial, E.; Bujnicki, J.M.; Nwogwugwu, C.A.; Nes, W.D. Effect of substrate features and mutagenesis of active site tyrosine residues on the reaction course catalysed by Trypanosoma brucei sterol C-24-methyltransferase (2011), Biochem. J., 439, 413-422.
[Pereira 2010] Pereira, M.; Song, Z.; Santos-Silva, L.K.; Richards, M.H.; Nguyen, T.T.; Liu, J.; de Almeida Soares, C.M.; da Silva Cruz, A.H.; Ganapathy, K.; Nes, W.D. Cloning, mechanistic and functional analysis of a fungal sterol C24-methyltransferase implicated in brassicasterol biosynthesis (2010), Biochim. Biophys. Acta, 1801, 1163-1174.
[Kaneshiro 2015a] Kaneshiro, E.S.; Johnston, L.Q.; Nkinin, S.W.; Romero, B.I.; Giner, J.L. Sterols of Saccharomyces cerevisiae erg6 knockout mutant expressing the Pneumocystis carinii S-adenosylmethionine:sterol C-24 methyltransferase (2015), J. Eukaryot. Microbiol., 62, 298-306.
[Haubrich 2015a] Haubrich, B.A.; Collins, E.K.; Howard, A.L.; Wang, Q.; Snell, W.J.; Miller, M.B.; Thomas, C.D.; Pleasant, S.K.; Nes, W.D. Characterization, mutagenesis and mechanistic analysis of an ancient algal sterol C24-methyltransferase: Implications for understanding sterol evolution in the green lineage (2015), Phytochemistry, 113, 64-72.
[Kaneshiro 2015b] Kaneshiro, E.; Johnston, L.; Nkinin, S.; Romero, B.; Giner, J. Sterols of Saccharomyces cerevisiae erg6 knockout mutant expressing the Pneumocystis carinii S-adenosylmethionine sterol C-24 methyltransferase (SAM SMT) (2015), J. Eukaryot. Microbiol., 62, 298-306 .
[Mukherjee 2019] Mukherjee, S.; Xu, W.; Hsu, F.; Patel, J.; Huang, J.; Zhang, K. Sterol methyltransferase is required for optimal mitochondrial function and virulence in Leishmania major (2019), Mol. Microbiol., 111, 65-81 .
[Haubrich 2015b] Haubrich, B.; Collins, E.; Howard, A.; Wang, Q.; Snell, W.; Miller, M.; Thomas, C.; Pleasant, S.; Nes, W. Characterization, mutagenesis and mechanistic analysis of an ancient algal sterol C24-methyltransferase Implications for understanding sterol evolution in the green lineage (2015), Phytochemistry, 113, 64-72 .
[Elias 2023] Elias, D.; Toth Hervay, N.; Bujdos, M.; Gbelska, Y. Essential role of CgErg6p in maintaining oxidative stress tolerance and iron homeostasis in Candida glabrata (2023), J. Fungi (Basel), 9, 579.